Organism: Homo sapiens

Ligands in cell-cell communication lists:
1. Androstenedione: listed by MetaLinksDB; metabolite inhibition; score 700
2. Corticosterone: listed by MetaLinksDB; metabolite inhibition; score 700
3. Digoxin: listed by MetaLinksDB; metabolite inhibition; score 978
4. Estradiol: listed by MetaLinksDB; metabolite inhibition; score 955; metabolite activation
5. Gefitinib: listed by MetaLinksDB; metabolite inhibition; score 991; metabolite activation
6. Oxfendazole: listed by MetaLinksDB; metabolite inhibition; score 700
7. Permethrin: listed by MetaLinksDB; metabolite inhibition; score 700
8. Progesterone: listed by MetaLinksDB; metabolite inhibition; score 965; metabolite activation
9. Testosterone: listed by MetaLinksDB; metabolite inhibition; score 700

Receptor: ABCG2
Protein name: Broad substrate specificity ATP-binding cassette transporter ABCG2